Pathway figure: Proliferation and apoptosis by miR-378 in cardiomyocytes
Paper: Role of microRNAs in Vascular Remodeling. Y.-C. Fang, et al. Curr Mol Med. 2015 Sep;15(8):684-696. PMC5384354, Fig. (10)
Automatic matches of the figure's words to Homo sapiens gene names (unchecked): IGF1R, PIK3R6, GRB2, PIK3R4, RAF1, PIK3CG, PIK3CA, BRAF, BCL2, ARAF, PIK3CD, PIK3R5, PIK3R3, PIK3CB

Caption: Modulation of proliferation and apoptosis by miR-378 in cardiomyocytes. Up-regulation of miR-378 increased apoptosis via inhibition of IGF1R related signaling. Over-expression of miR-378 could inhibit the epinephrine-induced cardiac hypertrophy through the down-regulation of growth factor receptor-bound protein2 (Grb2), followed by inhibition of Ras to inhibit the raf-MEK-ERK or PI3K-AKT signaling pathway. Arrows (→) represent up-regulation. Capped lines (┤) indicate inhibition. Abbreviation: growth factor receptor-bound protein2 (Grb2), insulin-like growth factor 1 (IGF1).
